Organism: Clostridium bartlettii DSM 16795
Source: RegPrecise 3
Regulator type: RNA regulatory element
Size: 1 genes in 1 operons
Method: comparative genomics reconstruction; positions are relative to the first gene's start codon

Regulated operons:
- leuS. Element: CAAATAAACTAAAGT... at -299 (score 87.4). Genes: leuS (CLOBAR_01473): Leucyl-tRNA synthetase (EC 6.1.1.4).

Regulon: T-box(Leu) regulon
Biological process: Amino acid metabolism
Effector: Leu-tRNA
Regulator family: RF00230
Regulog: T-box(Leu) - Clostridiaceae
